Pathway: glycolysis
Organism: Pelotomaculum thermopropionicum (strain DSM 13744 / JCM 10971 / SI)

Class: Carbohydrate degradation

Sub-pathway: pyruvate from D-glyceraldehyde 3-phosphate
Step 2 of 5: Phosphoglycerate kinase, gene pgk (PTH_2722), UniProt A5CYN8, EC 2.7.2.3
  (2R)-3-phosphoglycerate + ATP = (2R)-3-phospho-glyceroyl phosphate + ADP [RHEA:14801]
  Location: Cytoplasm
  Evidence for the pathway: by sequence model
